Pathway figure: Mechanisms for RNAi and CRISPR/Cas9 gene silencing techniques
Paper: ER-mitochondria contact sites in neurodegeneration: genetic screening approaches to investigate novel disease mechanisms. Emma Louise Wilson, et al. Cell Death Differ. 2021 Jun;28(6):1804-1821. PMC8185109, F4
Candidate Homo sapiens genes, from OCR of the figure and alias matching: AGO1, AGO2

Caption: In RNAi knockdown, the presence of double-stranded RNA (dsRNA), microRNA (miRNA) and short-hairpin RNA (shRNA) in the cell initiates recruitment of the ribonuclease DICER. DICER cuts dsRNA into shorter fragments called small-interfering RNA (siRNA). Argonaut is a key component of the RNA-induced silencing complex (RISC) that can bind non-coding RNAs, including siRNAs, and recruit the remaining RISC complex components. The RISC complex identifies mRNA of interest, via complimentary base pairing, and cleaves it, inhibiting translation of that protein resulting in a knockdown. The CRISPR/Cas9 system utilises the adaptive immune response of bacteria to conduct genome editing. Both Cas9 endonuclease, as a vector or protein, and gRNAs are required for this process. gRNAs (aka sgRNAs) are short synthetic RNA sequences composed of a tracrRNA, a scaffold sequence necessary to bind Cas9, and crisprRNA (crRNA) (a user-defined 20-bp nucleotide sequence complementary to the gene of interest (GOI)). Through complementary base pairing of the crRNA, the Cas9 is directed to specific genomic locations where it creates double-stranded breaks (DSB). Two principal mechanisms repair DSB: non-homologous end joining (NHEJ) and homologous recombination (HR). NHEJ is error prone and can result in insertions and/or deletions (INDELS) in the genome, causing frameshift mutations and leading to premature stop codons and gene knockout. The HR pathway uses template DNA and DNA synthesis machinery to repair the DNA without error, and can be utilised to incorporate point mutations or other genes (knock-ins).
